A biosynthetic gene cluster
Organism: Mycobacteroides chelonae (NCBI taxon 1774)
Biosynthetic class: NRPS, Type I
Locus: AM231612.1
Annotation: completeness unknown, quality questionable.

Genes, in cluster order
- mmps4 (CAJ77679.1; 138 aa, + strand): mmps4 protein
- mmpl4a (CAJ77680.1; 959 aa, + strand): Mmpl4a protein. predicted role: biosynthetic, additional
- mmpl4b (CAJ77681.1; 977 aa, + strand): Mmpl4b protein. predicted role: biosynthetic, additional
- rv1174c (CAJ77682.1; 112 aa, - strand): Rv1174c protein
- rmlA (CAJ77683.1; 288 aa, - strand): RmlA protein. predicted role: biosynthetic, additional; domains NTP_transf_3
- gtf3 (CAJ77684.1; 387 aa, + strand): Gtf3 protein. predicted role: biosynthetic, additional; domains Glyco_transf_28
- rmlB (CAJ77685.1; 372 aa, + strand): RmlB protein. predicted role: biosynthetic, additional; domain order NAD_binding_4
- atf2 (CAJ77686.1; 375 aa, + strand): Atf2 protein. predicted role: biosynthetic, additional
- rmt2 (CAJ77687.1; 284 aa, + strand): Rmt2 protein
- rmt4 (CAJ77688.1; 268 aa, + strand): Rmt4 protein
- gtf1 (CAJ77689.1; 422 aa, + strand): Gtf1 protein. predicted role: biosynthetic, additional; domains Glyco_transf_28
- atf1 (CAJ77690.1; 377 aa, + strand): atf1 protein. predicted role: biosynthetic, additional
- rmt3 (CAJ77691.1; 262 aa, + strand): Rmt3 protein
- gtf2 (CAJ77692.1; 419 aa, - strand): Gtf2 protein. predicted role: biosynthetic, additional; domains Glyco_transf_28
- fmt (CAJ77693.1; 273 aa, + strand): Fmt protein. predicted role: biosynthetic, additional; domain order oMT
- mbtH (CAJ77694.1; 76 aa, + strand): MbtH protein. predicted role: biosynthetic, additional
- mps1 (CAJ77695.1; 3458 aa, + strand): MPS1 protein. predicted role: biosynthetic; domain order Condensation_Starter - AMP-binding - PCP - Epimerization - TIGR01720 - Condensation_DCL - AMP-binding - PCP - Epimerization - TIGR01720 - Condensation_DCL
- mps2 (CAJ77696.1; 2576 aa, + strand): MPS2 protein. predicted role: biosynthetic; domain order AMP-binding - PCP - Epimerization - TIGR01720 - Condensation_DCL - AMP-binding - PCP - TD
- gap (CAJ77697.1; 267 aa, + strand): gap protein. predicted role: transport

Assembly line
Modules named Unk have no recorded position, so they may be out of order or listed twice.
Module Unk01 on mps1 (NRPS type1): adenylation selecting phenylalanine [Structure-based inference [PMID 17490474, PMID 8025677]]
Module Unk02 on mps1 (NRPS type1): adenylation selecting threonine [Structure-based inference [PMID 17490474, PMID 8025677]]
Module Unk03 on mps2 (NRPS type1): adenylation selecting alanine [Structure-based inference [PMID 17490474, PMID 8025677]]
Module Unk04 on mps2 (NRPS type1): adenylation selecting alaninol [Structure-based inference [PMID 17490474, PMID 8025677]]

References: PMID 17490474, PMID 8025677

This cluster makes glycopeptidolipid (MIBiG BGC0000363).

Compounds
- glycopeptidolipid